# RIMS1
Organism: Homo sapiens
Protein name: Regulating synaptic membrane exocytosis protein 1

Ligands in cell-cell communication lists:
- CACNA1C (Voltage-dependent L-type calcium channel subunit alpha-1C): listed by Baccin 2019 (via LIANA); most lists have ligand and receptor the other way round